MNXR185621: reaction in the MetaNetX namespace

Reaction: alpha-maltose 6'-phosphate (MNXM1104316) [side 1] + Protein-Histidines (MNXM680853) [side 1] = alpha-maltose (MNXM1106002) [side 2] + H(+) (MNXM1) [side 1] + N(pros)-phospho-L-histidine residue (MNXM726468) [side 1]
Mass and charge balanced. Transport between compartments.
Compounds:
- alpha-maltose 6'-phosphate (MNXM1104316; chebi:57478), C12H21O14P, charge -2, SMILES O=P([O-])([O-])OC[C@H]1O[C@H](O[C@H]2[C@H](O)[C@@H](O)[C@@H](O)O[C@@H]2CO)[C@H](O)[C@@H](O)[C@@H]1O
- Protein-Histidines (MNXM680853; seedM:cpd27934), C6H8N3O*2, charge 1, SMILES [*][NH2+][C@@H](CC1=CNC=N1)C([*])=O
- alpha-maltose (MNXM1106002; chebi:18167), C12H22O11, charge 0, SMILES OC[C@H]1O[C@H](O[C@H]2[C@H](O)[C@@H](O)[C@@H](O)O[C@@H]2CO)[C@H](O)[C@@H](O)[C@@H]1O
- H(+) (MNXM1; mnx:PROTON), H, charge 1, SMILES [H+]
- N(pros)-phospho-L-histidine residue (MNXM726468; chebi:64837), C6H6N3O4P*2, charge -2, SMILES [*]N[C@@H](CC1=CN=CN1P(=O)([O-])[O-])C([*])=O

The same reaction in each source database:
- ModelSEED rxn44248: alpha-Maltose [outside] + PTSH-PHOSPHORYLATED [inside] = maltose-6-phosphate [inside] + Protein-Histidines [inside]
